Pathway figure: AhR ligand-activated pathways mediate pro-cancer activities in breast cancer cells
Paper: Aryl hydrocarbon receptor: An emerging player in breast cancer pathogenesis and its potential as a drug target (Review). Cong Chen, et al. Mol Med Rep. 2024 Jan;29(1). PMC10704547, F2
Automatic matches of the figure's words to Homo sapiens gene names (unchecked): TDO2, KYNU, PAH, MMP2, AHR, CYP1A1, CTNNB1, CCND1, PTEN, HDAC6, STAT5B, MMP9, ARNT, SAMD3, EBP, RELB, CYP1B1

Caption: AhR ligand-activated pathways mediate pro-cancer activities in breast cancer cells. HAHs (such as 2,3,7,8-tetrachlorodibenzo-p-dioxin), PAHs (such as benzo[a]pyrene) and structural analogues (such as chlorpyrifos) may enhance cell motility and promote cell migration and invasion via the HDAC6/c-Myc, c-Src/HER1/STAT5b, HER1/ERK1/2, Wnt/β-Catenin and PTEN/PI3K/AKT signaling pathways. (A) In triple-negative breast cancer cells, endogenous tryptophan metabolites as AhR ligands also participate in distant metastasis of cells. (B) Ligand-activated AhR interacts with a variety of signaling molecules to mediate the cancer promoting effect of breast cancer cells. (a) The interaction of AhR and GR inhibits apoptosis by inducing the expression of Brk. (b) The interaction of AhR with both ERα and NOS promotes the expression of VEGF, while the interaction of AhR with NOS promotes the expression of COX-2. Subsequently, the increased expression levels of VEGF and COX-2 promotes angiogenesis. (c) The interaction of AhR and TNF-α promotes the production of inflammatory factors such as IL-6. (d) The interaction of AhR and IL-6 induces DNA damage via the miR-27b-CYP1B1 signaling pathway. AhR, aryl hydrocarbon receptor; AP1, activator protein 1; ARNT, AhR nuclear translocator; Brk, breast tumor kinase; C/EBPβ, CCAAT/enhancer binding protein β; COX-2, cyclooxygenase-2; CREB1, cAMP responsive element binding protein 1; CYP1A1, cytochrome P450 family 1 subfamily A member 1; CYP1B1, cytochrome P450 family 1 subfamily B member 1; ER, estrogen receptor; GR, glucocorticoid receptor; HDAC6, histone deacetylase 6; HER1, human epidermal receptor; HIF-1α, hypoxia-inducible factor 1α; IL-6, interleukin-6; Kyn, kynurenine; KYNU, kynureninase; miR, microRNA; NOS, nitric oxide synthase; PKA, protein kinase A; ROS, reactive oxygen species; Samd3, sterile α motif domain containing 3; TDO2, tryptophan 2,3-dioxygenase; TNF-α, tumor necrosis factor α; VEGF, vascular endothelial growth factor; XRE, xenobiotic response elements; HAHs, halogenated aromatic hydrocarbons; PAHs, polycyclic aromatic hydrocarbons
